3,5-dichlorobiphenyl
Rattus norvegicus, Comparative Toxicogenomics Database, MeSH C029904

Interactions in context:
- MAPK1 protein modified form results in increased susceptibility to 3,5-dichlorobiphenyl analog (PMID 19631230)
- MAPK3 protein modified form results in increased susceptibility to 3,5-dichlorobiphenyl analog (PMID 19631230)
